EC 5.1.99.5: hydantoin racemase

Other names: 5'-monosubstituted-hydantoin racemase
Class: Isomerases (EC 5.-.-.-) > Racemases and epimerases (EC 5.1.-.-) > Acting on other compounds (EC 5.1.99.-)
Reaction catalysed:
- a D-5-monosubstituted hydantoin = a L-5-monosubstituted hydantoin
Rhea reactions: a D-5-monosubstituted hydantoin = a L-5-monosubstituted hydantoin (RHEA:46624)
Comments:
- This enzyme, along with EC 3.5.1.77, EC 3.5.1.87 and EC 3.5.2.2, forms part of the reaction cascade known as the 'hydantoinase process', which allows the total conversion of D,L-5-monosubstituted hydantoins into optically pure D- or L-amino acids.
- The enzyme from Pseudomonas sp. (HyuE) has a preference for hydantoins with aliphatic substituents, e.g. D- and L-5-[2-(methylsulfanyl)ethyl]hydantoin, whereas that from Arthrobacter aurescens shows highest activity with arylalkyl substituents, especially 5-benzylhydantoin, at the 5-position.
- In the enzyme from Sinorhizobium meliloti, Cys-76 is responsible for recognition and proton retrieval of D-isomers, while Cys-181 is responsible for L-isomer recognition and racemization.

Swiss-Prot proteins (3 in 3 organisms):
- Paenarthrobacter aurescens (Arthrobacter aurescens): hyuA (Q9F466)
- Pseudomonas sp. (strain NS671): hyuE (Q00924)
- Rhizobium meliloti (Ensifer meliloti) (Sinorhizobium meliloti): hyuA (Q6TMG4)
